[ribosomal protein uS12] (aspartate(89)-C(3))-methylthiotransferase
Rhea reaction RHEA:37087 (part 2 of 2)

- Kineococcus radiotolerans (strain ATCC BAA-149 / DSM 14245 / SRS30216): rimO, Ribosomal protein uS12 methylthiotransferase RimO (A6W833; by sequence model)
- Klebsiella pneumoniae subsp. pneumoniae (strain ATCC 700721 / MGH 78578): rimO, Ribosomal protein uS12 methylthiotransferase RimO (A6T6T1; by sequence model)
- Klebsiella variicola (strain 342) (Klebsiella pneumoniae): rimO, Ribosomal protein uS12 methylthiotransferase RimO (B5XYQ3; by sequence model)
- Koribacter versatilis (strain Ellin345): rimO, Ribosomal protein uS12 methylthiotransferase RimO (Q1IPQ5; by sequence model)
- Lachnoclostridium phytofermentans (strain ATCC 700394 / DSM 18823 / ISDg) (Clostridium phytofermentans): rimO, Ribosomal protein uS12 methylthiotransferase RimO (A9KLS2; by sequence model)
- Lawsonia intracellularis (strain PHE/MN1-00): rimO, Ribosomal protein uS12 methylthiotransferase RimO (Q1MQJ5; by sequence model)
- Legionella pneumophila (strain Corby): rimO, Ribosomal protein uS12 methylthiotransferase RimO (A5IGM4; by sequence model)
- Legionella pneumophila (strain Lens): rimO, Ribosomal protein uS12 methylthiotransferase RimO (Q5WYL5; by sequence model)
- Legionella pneumophila (strain Paris): rimO, Ribosomal protein uS12 methylthiotransferase RimO (Q5X765; by sequence model)
- Legionella pneumophila subsp. pneumophila (strain Philadelphia 1 / ATCC 33152 / DSM 7513): rimO, Ribosomal protein uS12 methylthiotransferase RimO (Q5ZXP6; by sequence model)
- Leptospira biflexa serovar Patoc (strain Patoc 1 / ATCC 23582 / Paris): rimO, Ribosomal protein uS12 methylthiotransferase RimO (B0SPT9; by sequence model)
- Leptospira biflexa serovar Patoc (strain Patoc 1 / Ames): rimO, Ribosomal protein uS12 methylthiotransferase RimO (B0SGD8; by sequence model)
- Leptospira borgpetersenii serovar Hardjo-bovis (strain JB197): rimO, Ribosomal protein uS12 methylthiotransferase RimO (Q04R21; by sequence model)
- Leptospira borgpetersenii serovar Hardjo-bovis (strain L550): rimO, Ribosomal protein uS12 methylthiotransferase RimO (Q04ZD0; by sequence model)
- Leptospira interrogans serogroup Icterohaemorrhagiae serovar Lai (strain 56601): rimO, Ribosomal protein uS12 methylthiotransferase RimO (Q8F710; by sequence model)
- Leptospira interrogans serogroup Icterohaemorrhagiae serovar copenhageni (strain Fiocruz L1-130): rimO, Ribosomal protein uS12 methylthiotransferase RimO (Q72PC8; by sequence model)
- Leptothrix cholodnii (strain ATCC 51168 / LMG 8142 / SP-6) (Leptothrix discophora (strain SP-6)): rimO, Ribosomal protein uS12 methylthiotransferase RimO (B1Y223; by sequence model)
- Magnetococcus marinus (strain ATCC BAA-1437 / JCM 17883 / MC-1): rimO, Ribosomal protein uS12 methylthiotransferase RimO (A0L887; by sequence model)
- Mannheimia succiniciproducens (strain KCTC 0769BP / MBEL55E): rimO, Ribosomal protein uS12 methylthiotransferase RimO (Q65QA6; by sequence model)
- Marinobacter nauticus (strain ATCC 700491 / DSM 11845 / VT8) (Marinobacter aquaeolei): rimO, Ribosomal protein uS12 methylthiotransferase RimO (A1U488; by sequence model)
- Mesorhizobium japonicum (strain LMG 29417 / CECT 9101 / MAFF 303099) (Mesorhizobium loti (strain MAFF 303099)): rimO, Ribosomal protein uS12 methylthiotransferase RimO (Q98MN9; by sequence model)
- Methylacidiphilum infernorum (isolate V4) (Methylokorus infernorum (strain V4)): rimO, Ribosomal protein uS12 methylthiotransferase RimO (B3DYX1; by sequence model)
- Methylibium petroleiphilum (strain ATCC BAA-1232 / LMG 22953 / PM1): rimO, Ribosomal protein uS12 methylthiotransferase RimO (A2SG87; by sequence model)
- Methylobacillus flagellatus (strain ATCC 51484 / DSM 6875 / VKM B-1610 / KT): rimO, Ribosomal protein uS12 methylthiotransferase RimO (Q1H0X3; by sequence model)
- Methylobacterium radiotolerans (strain ATCC 27329 / DSM 1819 / JCM 2831 / NBRC 15690 / NCIMB 10815 / 0-1): rimO, Ribosomal protein uS12 methylthiotransferase RimO (B1M6H4; by sequence model)
- Methylobacterium sp. (strain 4-46): rimO, Ribosomal protein uS12 methylthiotransferase RimO (B0UQE6; by sequence model)
- Methylococcus capsulatus (strain ATCC 33009 / NCIMB 11132 / Bath): rimO, Ribosomal protein uS12 methylthiotransferase RimO (Q60CM4; by sequence model)
- Methylorubrum extorquens (strain CM4 / NCIMB 13688) (Methylobacterium extorquens): rimO, Ribosomal protein uS12 methylthiotransferase RimO (B7L2K9; by sequence model)
- Methylorubrum extorquens (strain PA1) (Methylobacterium extorquens): rimO, Ribosomal protein uS12 methylthiotransferase RimO (A9W8D2; by sequence model)
- Methylorubrum populi (strain ATCC BAA-705 / NCIMB 13946 / BJ001) (Methylobacterium populi): rimO, Ribosomal protein uS12 methylthiotransferase RimO (B1ZEV4; by sequence model)
- Microcystis aeruginosa (strain NIES-843 / IAM M-2473): rimO, Ribosomal protein uS12 methylthiotransferase RimO (B0JJS5; by sequence model)
- Moorella thermoacetica (strain ATCC 39073 / JCM 9320): rimO, Ribosomal protein uS12 methylthiotransferase RimO (Q2RJK1; by sequence model)
- Myxococcus xanthus (strain DK1622): rimO, Ribosomal protein uS12 methylthiotransferase RimO (Q1DC90; by sequence model)
- Natranaerobius thermophilus (strain ATCC BAA-1301 / DSM 18059 / JW/NM-WN-LF): rimO, Ribosomal protein uS12 methylthiotransferase RimO (B2A3C0; by sequence model)
- Nitratidesulfovibrio vulgaris (strain ATCC 29579 / DSM 644 / CCUG 34227 / NCIMB 8303 / VKM B-1760 / Hildenborough) (Desulfovibrio vulgaris): rimO, Ribosomal protein uS12 methylthiotransferase RimO (Q726F7; by sequence model)
- Nitratidesulfovibrio vulgaris (strain DP4) (Desulfovibrio vulgaris): rimO, Ribosomal protein uS12 methylthiotransferase RimO (A1V9Z2; by sequence model)
- Nitratiruptor sp. (strain SB155-2): rimO, Ribosomal protein uS12 methylthiotransferase RimO (A6Q526; by sequence model)
- Nitrosomonas europaea (strain ATCC 19718 / CIP 103999 / KCTC 2705 / NBRC 14298): rimO, Ribosomal protein uS12 methylthiotransferase RimO (Q82VY8; by sequence model)
- Nitrosomonas eutropha (strain DSM 101675 / C91 / Nm57): rimO, Ribosomal protein uS12 methylthiotransferase RimO (Q0AG95; by sequence model)
- Nitrosospira multiformis (strain ATCC 25196 / NCIMB 11849 / C 71): rimO, Ribosomal protein uS12 methylthiotransferase RimO (Q2Y7J7; by sequence model)
- Nocardioides sp. (strain ATCC BAA-499 / JS614): rimO, Ribosomal protein uS12 methylthiotransferase RimO (A1SJ39; by sequence model)
- Nostoc punctiforme (strain ATCC 29133 / PCC 73102): rimO, Ribosomal protein uS12 methylthiotransferase RimO (B2IVR7; by sequence model)
- Nostoc sp. (strain PCC 7120 / SAG 25.82 / UTEX 2576): rimO, Ribosomal protein uS12 methylthiotransferase RimO (Q8YXJ1; by sequence model)
- Novosphingobium aromaticivorans (strain ATCC 700278 / DSM 12444 / CCUG 56034 / CIP 105152 / NBRC 16084 / F199): rimO, Ribosomal protein uS12 methylthiotransferase RimO (Q2GA32; by sequence model)
- Oleidesulfovibrio alaskensis (strain ATCC BAA-1058 / DSM 17464 / G20) (Desulfovibrio alaskensis): rimO, Ribosomal protein uS12 methylthiotransferase RimO (Q315T9; by sequence model)
- Opitutus terrae (strain DSM 11246 / JCM 15787 / PB90-1): rimO, Ribosomal protein uS12 methylthiotransferase RimO (B1ZW93; by sequence model)
- Parabacteroides distasonis (strain ATCC 8503 / DSM 20701 / CIP 104284 / JCM 5825 / NCTC 11152): rimO, Ribosomal protein uS12 methylthiotransferase RimO (A6LAJ6; by sequence model)
- Paraburkholderia phymatum (strain DSM 17167 / CIP 108236 / LMG 21445 / STM815) (Burkholderia phymatum): rimO, Ribosomal protein uS12 methylthiotransferase RimO (B2JG80; by sequence model)
- Paraburkholderia phytofirmans (strain DSM 17436 / LMG 22146 / PsJN) (Burkholderia phytofirmans): rimO, Ribosomal protein uS12 methylthiotransferase RimO (B2T3U5; by sequence model)
- Paraburkholderia xenovorans (strain LB400): rimO, Ribosomal protein uS12 methylthiotransferase RimO (Q13Z56; by sequence model)
- Paracidovorax citrulli (strain AAC00-1) (Acidovorax citrulli): rimO, Ribosomal protein uS12 methylthiotransferase RimO (A1TMP4; by sequence model)
- Paracoccus denitrificans (strain Pd 1222): rimO, Ribosomal protein uS12 methylthiotransferase RimO (A1B3K8; by sequence model)
- Paramagnetospirillum magneticum (strain ATCC 700264 / AMB-1) (Magnetospirillum magneticum): rimO, Ribosomal protein uS12 methylthiotransferase RimO (Q2W2S4; by sequence model)
- Parasynechococcus marenigrum (strain WH8102): rimO, Ribosomal protein uS12 methylthiotransferase RimO (Q7U477; by sequence model)
- Pasteurella multocida (strain Pm70): rimO, Ribosomal protein uS12 methylthiotransferase RimO (Q9CKN9; by sequence model)
- Pectobacterium atrosepticum (strain SCRI 1043 / ATCC BAA-672) (Erwinia carotovora subsp. atroseptica): rimO, Ribosomal protein uS12 methylthiotransferase RimO (Q6D3N6; by sequence model)
- Pelobacter propionicus (strain DSM 2379 / NBRC 103807 / OttBd1): rimO, Ribosomal protein uS12 methylthiotransferase RimO (A1ATL9; by sequence model)
- Pelodictyon phaeoclathratiforme (strain DSM 5477 / BU-1): rimO, Ribosomal protein uS12 methylthiotransferase RimO (B4SBD5; by sequence model)
- Pelotomaculum thermopropionicum (strain DSM 13744 / JCM 10971 / SI): rimO, Ribosomal protein uS12 methylthiotransferase RimO (A5D2R3; by sequence model)
- Petrotoga mobilis (strain DSM 10674 / SJ95): rimO, Ribosomal protein uS12 methylthiotransferase RimO (A9BEU9; by sequence model)
- Phocaeicola vulgatus (strain ATCC 8482 / DSM 1447 / JCM 5826 / CCUG 4940 / NBRC 14291 / NCTC 11154) (Bacteroides vulgatus): rimO, Ribosomal protein uS12 methylthiotransferase RimO (A6L5E7; by sequence model)
- Picosynechococcus sp. (strain ATCC 27264 / PCC 7002 / PR-6) (Agmenellum quadruplicatum): rimO, Ribosomal protein uS12 methylthiotransferase RimO (B1XPZ7; by sequence model)
- Polaromonas naphthalenivorans (strain CJ2): rimO, Ribosomal protein uS12 methylthiotransferase RimO (A1VQ18; by sequence model)
- Polaromonas sp. (strain JS666 / ATCC BAA-500): rimO, Ribosomal protein uS12 methylthiotransferase RimO (Q12A25; by sequence model)
- Polynucleobacter asymbioticus (strain DSM 18221 / CIP 109841 / QLW-P1DMWA-1) (Polynucleobacter necessarius subsp. asymbioticus): rimO, Ribosomal protein uS12 methylthiotransferase RimO (A4SXC8; by sequence model)
- Polynucleobacter necessarius subsp. necessarius (strain STIR1): rimO, Ribosomal protein uS12 methylthiotransferase RimO (B1XUT6; by sequence model)
- Porphyromonas gingivalis (strain ATCC 33277 / DSM 20709 / CIP 103683 / JCM 12257 / NCTC 11834 / 2561): rimO, Ribosomal protein uS12 methylthiotransferase RimO (B2RHD7; by sequence model)
- Porphyromonas gingivalis (strain ATCC BAA-308 / W83): rimO, Ribosomal protein uS12 methylthiotransferase RimO (Q7MXM3; by sequence model)
- Prochlorococcus marinus (strain AS9601): rimO, Ribosomal protein uS12 methylthiotransferase RimO (A2BNP5; by sequence model)
- Prochlorococcus marinus (strain MIT 9211): rimO, Ribosomal protein uS12 methylthiotransferase RimO (A9BCV9; by sequence model)
- Prochlorococcus marinus (strain MIT 9215): rimO, Ribosomal protein uS12 methylthiotransferase RimO (A8G2A6; by sequence model)
- Prochlorococcus marinus (strain MIT 9301): rimO, Ribosomal protein uS12 methylthiotransferase RimO (A3PAG5; by sequence model)
- Prochlorococcus marinus (strain MIT 9303): rimO, Ribosomal protein uS12 methylthiotransferase RimO (A2C661; by sequence model)
- Prochlorococcus marinus (strain MIT 9312): rimO, Ribosomal protein uS12 methylthiotransferase RimO (Q31D78; by sequence model)
- Prochlorococcus marinus (strain MIT 9313): rimO, Ribosomal protein uS12 methylthiotransferase RimO (Q7V8Z5; by sequence model)
- Prochlorococcus marinus (strain MIT 9515): rimO, Ribosomal protein uS12 methylthiotransferase RimO (A2BU62; by sequence model)
- Prochlorococcus marinus (strain SARG / CCMP1375 / SS120): rimO, Ribosomal protein uS12 methylthiotransferase RimO (Q7VE92; by sequence model)
- Prochlorococcus marinus subsp. pastoris (strain CCMP1986 / NIES-2087 / MED4): rimO, Ribosomal protein uS12 methylthiotransferase RimO (Q7V3H3; by sequence model)
- Prosthecochloris aestuarii (strain DSM 271 / SK 413): rimO, Ribosomal protein uS12 methylthiotransferase RimO (B4S8Z6; by sequence model)
- Proteus mirabilis (strain HI4320): rimO, Ribosomal protein uS12 methylthiotransferase RimO (B4F137; by sequence model)
- Protochlamydia amoebophila (strain UWE25): rimO, Ribosomal protein uS12 methylthiotransferase RimO (Q6MBU9; by sequence model)
- Pseudoalteromonas atlantica (strain T6c / ATCC BAA-1087): rimO, Ribosomal protein uS12 methylthiotransferase RimO (Q15UT4; by sequence model)
- Pseudomonas aeruginosa (strain ATCC 15692 / DSM 22644 / CIP 104116 / JCM 14847 / LMG 12228 / 1C / PRS 101 / PAO1): rimO, Ribosomal protein uS12 methylthiotransferase RimO (Q9I541; by sequence model)
- Pseudomonas aeruginosa (strain UCBPP-PA14): rimO, Ribosomal protein uS12 methylthiotransferase RimO (Q02I76; by sequence model)
- Pseudomonas entomophila (strain DSM 28517 / CCUG 61470 / CECT 7985 / L48): rimO, Ribosomal protein uS12 methylthiotransferase RimO (Q1I6D1; by sequence model)
- Pseudomonas fluorescens (strain ATCC BAA-477 / NRRL B-23932 / Pf-5): rimO, Ribosomal protein uS12 methylthiotransferase RimO (Q4KHA5; by sequence model)
- Pseudomonas fluorescens (strain Pf0-1): rimO, Ribosomal protein uS12 methylthiotransferase RimO (Q3KH22; by sequence model)
- Pseudomonas paraeruginosa (strain DSM 24068 / PA7) (Pseudomonas aeruginosa (strain PA7)): rimO, Ribosomal protein uS12 methylthiotransferase RimO (A6VA58; by sequence model)
- Pseudomonas putida (strain ATCC 47054 / DSM 6125 / CFBP 8728 / NCIMB 11950 / KT2440): rimO, Ribosomal protein uS12 methylthiotransferase RimO (Q88NL0; by sequence model)
- Pseudomonas putida (strain ATCC 700007 / DSM 6899 / JCM 31910 / BCRC 17059 / LMG 24140 / F1): rimO, Ribosomal protein uS12 methylthiotransferase RimO (A5VZS9; by sequence model)
- Pseudomonas putida (strain GB-1): rimO, Ribosomal protein uS12 methylthiotransferase RimO (B0KTL0; by sequence model)
- Pseudomonas putida (strain W619): rimO, Ribosomal protein uS12 methylthiotransferase RimO (B1JD88; by sequence model)
- Pseudomonas savastanoi pv. phaseolicola (strain 1448A / Race 6) (Pseudomonas syringae pv. phaseolicola (strain 1448A / Race 6)): rimO, Ribosomal protein uS12 methylthiotransferase RimO (Q48FA7; by sequence model)
- Pseudomonas syringae pv. syringae (strain B728a): rimO, Ribosomal protein uS12 methylthiotransferase RimO (Q4ZWM9; by sequence model)
- Pseudomonas syringae pv. tomato (strain ATCC BAA-871 / DC3000): rimO, Ribosomal protein uS12 methylthiotransferase RimO (Q87Y01; by sequence model)
- Pseudothermotoga lettingae (strain ATCC BAA-301 / DSM 14385 / NBRC 107922 / TMO) (Thermotoga lettingae): rimO, Ribosomal protein uS12 methylthiotransferase RimO (A8F8W3; by sequence model)
- Psychrobacter arcticus (strain DSM 17307 / VKM B-2377 / 273-4): rimO, Ribosomal protein uS12 methylthiotransferase RimO (Q4FRH4; by sequence model)
- Psychrobacter cryohalolentis (strain ATCC BAA-1226 / DSM 17306 / VKM B-2378 / K5): rimO, Ribosomal protein uS12 methylthiotransferase RimO (Q1QA11; by sequence model)
- Psychrobacter sp. (strain PRwf-1): rimO, Ribosomal protein uS12 methylthiotransferase RimO (A5WGF2; by sequence model)
- Ralstonia nicotianae (strain ATCC BAA-1114 / GMI1000) (Ralstonia solanacearum): rimO, Ribosomal protein uS12 methylthiotransferase RimO (Q8XYX0; by sequence model)
- Ralstonia pickettii (strain 12J): rimO, Ribosomal protein uS12 methylthiotransferase RimO (B2UFU5; by sequence model)
- Rhizorhabdus wittichii (strain DSM 6014 / CCUG 31198 / JCM 15750 / NBRC 105917 / EY 4224 / RW1) (Sphingomonas wittichii): rimO, Ribosomal protein uS12 methylthiotransferase RimO (A5V3Z4; by sequence model)
- Rhodopirellula baltica (strain DSM 10527 / NCIMB 13988 / SH1): rimO, Ribosomal protein uS12 methylthiotransferase RimO (Q7UK39; by sequence model)
- Rhodopseudomonas palustris (strain ATCC BAA-98 / CGA009): rimO, Ribosomal protein uS12 methylthiotransferase RimO (Q6N6E2; by sequence model)
- Rhodopseudomonas palustris (strain BisA53): rimO, Ribosomal protein uS12 methylthiotransferase RimO (Q07M57; by sequence model)
- Rhodopseudomonas palustris (strain BisB18): rimO, Ribosomal protein uS12 methylthiotransferase RimO (Q214L6; by sequence model)
- Rhodopseudomonas palustris (strain BisB5): rimO, Ribosomal protein uS12 methylthiotransferase RimO (Q136X7; by sequence model)
- Rhodopseudomonas palustris (strain HaA2): rimO, Ribosomal protein uS12 methylthiotransferase RimO (Q2IW68; by sequence model)
- Rhodopseudomonas palustris (strain TIE-1): rimO, Ribosomal protein uS12 methylthiotransferase RimO (B3QIV5; by sequence model)
- Rhodospirillum centenum (strain ATCC 51521 / SW): rimO, Ribosomal protein uS12 methylthiotransferase RimO (B6IRQ0; by sequence model)
- Rhodospirillum rubrum (strain ATCC 11170 / ATH 1.1.1 / DSM 467 / LMG 4362 / NCIMB 8255 / S1): rimO, Ribosomal protein uS12 methylthiotransferase RimO (Q2RQI7; by sequence model)
- Rippkaea orientalis (strain PCC 8801 / RF-1) (Cyanothece sp. (strain PCC 8801)): rimO, Ribosomal protein uS12 methylthiotransferase RimO (B7JV66; by sequence model)
- Roseiflexus castenholzii (strain DSM 13941 / HLO8): rimO, Ribosomal protein uS12 methylthiotransferase RimO (A7NIS8; by sequence model)
- Roseiflexus sp. (strain RS-1): rimO, Ribosomal protein uS12 methylthiotransferase RimO (A5UQQ2; by sequence model)
- Roseobacter denitrificans (strain ATCC 33942 / OCh 114) (Erythrobacter sp. (strain OCh 114)) (Roseobacter denitrificans): rimO, Ribosomal protein uS12 methylthiotransferase RimO (Q169Q9; by sequence model)
- Ruegeria pomeroyi (strain ATCC 700808 / DSM 15171 / DSS-3) (Silicibacter pomeroyi): rimO, Ribosomal protein uS12 methylthiotransferase RimO (Q5LUV8; by sequence model)
- Ruegeria sp. (strain TM1040) (Silicibacter sp.): rimO, Ribosomal protein uS12 methylthiotransferase RimO (Q1GIY4; by sequence model)
- Saccharophagus degradans (strain 2-40 / ATCC 43961 / DSM 17024): rimO, Ribosomal protein uS12 methylthiotransferase RimO (Q21FE3; by sequence model)
- Saccharopolyspora erythraea (strain ATCC 11635 / DSM 40517 / JCM 4748 / NBRC 13426 / NCIMB 8594 / NRRL 2338): rimO, Ribosomal protein uS12 methylthiotransferase RimO (A4FLZ0; by sequence model)
- Salinispora arenicola (strain CNS-205): rimO, Ribosomal protein uS12 methylthiotransferase RimO (A8M773; by sequence model)
- Salinispora tropica (strain ATCC BAA-916 / DSM 44818 / JCM 13857 / NBRC 105044 / CNB-440): rimO, Ribosomal protein uS12 methylthiotransferase RimO (A4X4R3; by sequence model)
- Salmonella agona (strain SL483): rimO, Ribosomal protein uS12 methylthiotransferase RimO (B5F0X7; by sequence model)
- Salmonella arizonae (strain ATCC BAA-731 / CDC346-86 / RSK2980): rimO, Ribosomal protein uS12 methylthiotransferase RimO (A9MIP6; by sequence model)
- Salmonella choleraesuis (strain SC-B67): rimO, Ribosomal protein uS12 methylthiotransferase RimO (Q57RA8; by sequence model)
- Salmonella dublin (strain CT_02021853): rimO, Ribosomal protein uS12 methylthiotransferase RimO (B5FPB9; by sequence model)
- Salmonella enteritidis PT4 (strain P125109): rimO, Ribosomal protein uS12 methylthiotransferase RimO (B5QXV6; by sequence model)
- Salmonella gallinarum (strain 287/91 / NCTC 13346): rimO, Ribosomal protein uS12 methylthiotransferase RimO (B5R840; by sequence model)
- Salmonella heidelberg (strain SL476): rimO, Ribosomal protein uS12 methylthiotransferase RimO (B4TCV0; by sequence model)
- Salmonella newport (strain SL254): rimO, Ribosomal protein uS12 methylthiotransferase RimO (B4T0B2; by sequence model)
- Salmonella paratyphi A (strain AKU_12601): rimO, Ribosomal protein uS12 methylthiotransferase RimO (B5BBX8; by sequence model)
- Salmonella paratyphi A (strain ATCC 9150 / SARB42): rimO, Ribosomal protein uS12 methylthiotransferase RimO (Q5PGP7; by sequence model)
- Salmonella paratyphi B (strain ATCC BAA-1250 / SPB7): rimO, Ribosomal protein uS12 methylthiotransferase RimO (A9MSQ9; by sequence model)
- Salmonella schwarzengrund (strain CVM19633): rimO, Ribosomal protein uS12 methylthiotransferase RimO (B4TQZ6; by sequence model)
- Salmonella typhi: rimO, Ribosomal protein uS12 methylthiotransferase RimO (Q8Z861; by sequence model)
- Salmonella typhimurium (strain LT2 / SGSC1412 / ATCC 700720): rimO, Ribosomal protein uS12 methylthiotransferase RimO (Q8ZQM1; by sequence model)
- Shewanella amazonensis (strain ATCC BAA-1098 / SB2B): rimO, Ribosomal protein uS12 methylthiotransferase RimO (A1S2T9; by sequence model)
- Shewanella baltica (strain OS155 / ATCC BAA-1091): rimO, Ribosomal protein uS12 methylthiotransferase RimO (A3D958; by sequence model)
- Shewanella baltica (strain OS185): rimO, Ribosomal protein uS12 methylthiotransferase RimO (A6WIP6; by sequence model)
- Shewanella baltica (strain OS195): rimO, Ribosomal protein uS12 methylthiotransferase RimO (A9KZF7; by sequence model)
- Shewanella oneidensis (strain ATCC 700550 / JCM 31522 / CIP 106686 / LMG 19005 / NCIMB 14063 / MR-1): rimO, Ribosomal protein uS12 methylthiotransferase RimO (Q8EA37; by sequence model)
- Shewanella putrefaciens (strain CN-32 / ATCC BAA-453): rimO, Ribosomal protein uS12 methylthiotransferase RimO (A4Y2Z8; by sequence model)
- Shewanella sp. (strain ANA-3): rimO, Ribosomal protein uS12 methylthiotransferase RimO (A0L1C8; by sequence model)
- Shewanella sp. (strain MR-4): rimO, Ribosomal protein uS12 methylthiotransferase RimO (Q0HEK0; by sequence model)
- Shewanella sp. (strain MR-7): rimO, Ribosomal protein uS12 methylthiotransferase RimO (Q0HZF3; by sequence model)
- Shewanella sp. (strain W3-18-1): rimO, Ribosomal protein uS12 methylthiotransferase RimO (A1RNY7; by sequence model)
- Shigella boydii serotype 18 (strain CDC 3083-94 / BS512): rimO, Ribosomal protein uS12 methylthiotransferase RimO (B2TV93; by sequence model)
- Shigella boydii serotype 4 (strain Sb227): rimO, Ribosomal protein uS12 methylthiotransferase RimO (Q323V7; by sequence model)
- Shigella flexneri: rimO, Ribosomal protein uS12 methylthiotransferase RimO (Q83LT1; by sequence model)
- Shigella flexneri serotype 5b (strain 8401): rimO, Ribosomal protein uS12 methylthiotransferase RimO (Q0T6C8; by sequence model)
- Shigella sonnei (strain Ss046): rimO, Ribosomal protein uS12 methylthiotransferase RimO (Q3Z3U9; by sequence model)
- Solibacter usitatus (strain Ellin6076): rimO, Ribosomal protein uS12 methylthiotransferase RimO (Q028J0; by sequence model)
- Sorangium cellulosum (strain So ce56) (Polyangium cellulosum (strain So ce56)): rimO, Ribosomal protein uS12 methylthiotransferase RimO (A9F1Y8; by sequence model)
- Sphingopyxis alaskensis (strain DSM 13593 / LMG 18877 / RB2256) (Sphingomonas alaskensis): rimO, Ribosomal protein uS12 methylthiotransferase RimO (Q1GV83; by sequence model)
- Stenotrophomonas maltophilia (strain K279a): rimO, Ribosomal protein uS12 methylthiotransferase RimO (B2FP10; by sequence model)
- Stenotrophomonas maltophilia (strain R551-3): rimO, Ribosomal protein uS12 methylthiotransferase RimO (B4SQX0; by sequence model)
- Streptomyces avermitilis (strain ATCC 31267 / DSM 46492 / JCM 5070 / NBRC 14893 / NCIMB 12804 / NRRL 8165 / MA-4680): rimO, Ribosomal protein uS12 methylthiotransferase RimO (Q82K95; by sequence model)
- Streptomyces coelicolor (strain ATCC BAA-471 / A3(2) / M145): rimO, Ribosomal protein uS12 methylthiotransferase RimO (O86812; by sequence model)
- Streptomyces griseus subsp. griseus (strain JCM 4626 / CBS 651.72 / NBRC 13350 / KCC S-0626 / ISP 5235): rimO, Ribosomal protein uS12 methylthiotransferase RimO (B1VXY2; by sequence model)
- Stutzerimonas stutzeri (strain A1501) (Pseudomonas stutzeri): rimO, Ribosomal protein uS12 methylthiotransferase RimO (A4VKC4; by sequence model)
- Sulfurihydrogenibium sp. (strain YO3AOP1): rimO, Ribosomal protein uS12 methylthiotransferase RimO (B2V8N8; by sequence model)
- Sulfurimonas denitrificans (strain ATCC 33889 / DSM 1251) (Thiomicrospira denitrificans (strain ATCC 33889 / DSM 1251)): rimO, Ribosomal protein uS12 methylthiotransferase RimO (Q30PS0; by sequence model)
- Sulfurovum sp. (strain NBC37-1): rimO, Ribosomal protein uS12 methylthiotransferase RimO (A6QCC6; by sequence model)
- Symbiobacterium thermophilum (strain DSM 24528 / JCM 14929 / IAM 14863 / T): rimO, Ribosomal protein uS12 methylthiotransferase RimO (Q67NX5; by sequence model)
- Synechococcus elongatus (strain ATCC 33912 / PCC 7942 / FACHB-805) (Anacystis nidulans R2): rimO, Ribosomal protein uS12 methylthiotransferase RimO (Q935Y2; by sequence model)
- Synechococcus sp. (strain ATCC 27144 / PCC 6301 / SAUG 1402/1) (Anacystis nidulans): rimO, Ribosomal protein uS12 methylthiotransferase RimO (Q5N1N6; by sequence model)
- Synechococcus sp. (strain CC9311): rimO, Ribosomal protein uS12 methylthiotransferase RimO (Q0I735; by sequence model)
- Synechococcus sp. (strain CC9605): rimO, Ribosomal protein uS12 methylthiotransferase RimO (Q3AH63; by sequence model)
- Synechococcus sp. (strain CC9902): rimO, Ribosomal protein uS12 methylthiotransferase RimO (Q3B002; by sequence model)
- Synechococcus sp. (strain JA-2-3B'a(2-13)) (Cyanobacteria bacterium Yellowstone B-Prime): rimO, Ribosomal protein uS12 methylthiotransferase RimO (Q2JK17; by sequence model)
- Synechococcus sp. (strain JA-3-3Ab) (Cyanobacteria bacterium Yellowstone A-Prime): rimO, Ribosomal protein uS12 methylthiotransferase RimO (Q2JSD0; by sequence model)
- Synechococcus sp. (strain RCC307): rimO, Ribosomal protein uS12 methylthiotransferase RimO (A5GQP4; by sequence model)
- Synechococcus sp. (strain WH7803): rimO, Ribosomal protein uS12 methylthiotransferase RimO (A5GNW7; by sequence model)
- Synechocystis sp. (strain ATCC 27184 / PCC 6803 / Kazusa): rimO, Ribosomal protein uS12 methylthiotransferase RimO (Q55803; by sequence model)
- Syntrophobacter fumaroxidans (strain DSM 10017 / MPOB): rimO, Ribosomal protein uS12 methylthiotransferase RimO (A0LIM0; by sequence model)
- Syntrophomonas wolfei subsp. wolfei (strain DSM 2245B / Goettingen): rimO, Ribosomal protein uS12 methylthiotransferase RimO (Q0AXI3; by sequence model)
- Syntrophotalea carbinolica (strain DSM 2380 / NBRC 103641 / GraBd1) (Pelobacter carbinolicus): rimO, Ribosomal protein uS12 methylthiotransferase RimO (Q3A8J5; by sequence model)
- Syntrophus aciditrophicus (strain SB): rimO, Ribosomal protein uS12 methylthiotransferase RimO (Q2LQ68; by sequence model)
- Thermoanaerobacter pseudethanolicus (strain ATCC 33223 / 39E) (Clostridium thermohydrosulfuricum): rimO, Ribosomal protein uS12 methylthiotransferase RimO (B0K9N5; by sequence model)
- Thermoanaerobacter sp. (strain X514): rimO, Ribosomal protein uS12 methylthiotransferase RimO (B0K1C1; by sequence model)
- Thermobifida fusca (strain YX): rimO, Ribosomal protein uS12 methylthiotransferase RimO (Q47RT4; by sequence model)
- Thermodesulfovibrio yellowstonii (strain ATCC 51303 / DSM 11347 / YP87): rimO, Ribosomal protein uS12 methylthiotransferase RimO (B5YKD1; by sequence model)
- Thermosipho africanus (strain TCF52B): rimO, Ribosomal protein uS12 methylthiotransferase RimO (B7ID25; by sequence model)
- Thermosipho melanesiensis (strain DSM 12029 / CIP 104789 / BI429): rimO, Ribosomal protein uS12 methylthiotransferase RimO (A6LM59; by sequence model)
- Thermosynechococcus vestitus (strain NIES-2133 / IAM M-273 / BP-1): rimO, Ribosomal protein uS12 methylthiotransferase RimO (Q8DIL8; by sequence model)
- Thermotoga petrophila (strain ATCC BAA-488 / DSM 13995 / JCM 10881 / RKU-1): rimO, Ribosomal protein uS12 methylthiotransferase RimO (A5IL80; by sequence model)
- Thermotoga sp. (strain RQ2): rimO, Ribosomal protein uS12 methylthiotransferase RimO (B1LAG0; by sequence model)
- Thermus thermophilus (strain ATCC 27634 / DSM 579 / HB8): rimO, Ribosomal protein uS12 methylthiotransferase RimO (Q5SJ39; by sequence model)
- Thermus thermophilus (strain ATCC BAA-163 / DSM 7039 / HB27): rimO, Ribosomal protein uS12 methylthiotransferase RimO (Q72JG1; by sequence model)
- Thiobacillus denitrificans (strain ATCC 25259 / T1): rimO, Ribosomal protein uS12 methylthiotransferase RimO (Q3SI16; by sequence model)
- Treponema denticola (strain ATCC 35405 / DSM 14222 / CIP 103919 / JCM 8153 / KCTC 15104): rimO, Ribosomal protein uS12 methylthiotransferase RimO (Q73JG6; by sequence model)
- Trichlorobacter lovleyi (strain ATCC BAA-1151 / DSM 17278 / SZ) (Geobacter lovleyi): rimO, Ribosomal protein uS12 methylthiotransferase RimO (B3EAM2; by sequence model)
- Trichodesmium erythraeum (strain IMS101): rimO, Ribosomal protein uS12 methylthiotransferase RimO (Q10Y85; by sequence model)
- Trichormus variabilis (strain ATCC 29413 / PCC 7937) (Anabaena variabilis): rimO, Ribosomal protein uS12 methylthiotransferase RimO (Q3MFH1; by sequence model)
- Verminephrobacter eiseniae (strain EF01-2): rimO, Ribosomal protein uS12 methylthiotransferase RimO (A1WMV5; by sequence model)
- Vibrio cholerae serotype O1 (strain ATCC 39315 / El Tor Inaba N16961): rimO, Ribosomal protein uS12 methylthiotransferase RimO (Q9KNW0; by sequence model)
- Vibrio cholerae serotype O1 (strain ATCC 39541 / Classical Ogawa 395 / O395): rimO, Ribosomal protein uS12 methylthiotransferase RimO (A5F514; by sequence model)
- Vibrio vulnificus (strain CMCP6): rimO, Ribosomal protein uS12 methylthiotransferase RimO (Q8D4N8; by sequence model)
- Vibrio vulnificus (strain YJ016): rimO, Ribosomal protein uS12 methylthiotransferase RimO (Q7MG88; by sequence model)
- Wolinella succinogenes (strain ATCC 29543 / DSM 1740 / CCUG 13145 / JCM 31913 / LMG 7466 / NCTC 11488 / FDC 602W) (Vibrio succinogenes): rimO, Ribosomal protein uS12 methylthiotransferase RimO (Q9ZEN7; by sequence model)
- Xanthobacter versatilis: rimO, Ribosomal protein uS12 methylthiotransferase RimO (A7INV0; by sequence model)
- Xanthomonas campestris pv. campestris (strain 8004): rimO, Ribosomal protein uS12 methylthiotransferase RimO (Q4UWF3; by sequence model)
- Xanthomonas campestris pv. campestris (strain ATCC 33913 / DSM 3586 / NCPPB 528 / LMG 568 / P 25): rimO, Ribosomal protein uS12 methylthiotransferase RimO (Q8P7P7; by sequence model)
- Xanthomonas campestris pv. campestris (strain B100): rimO, Ribosomal protein uS12 methylthiotransferase RimO (B0RR62; by sequence model)
- Xanthomonas citri pv. citri (strain 306): rimO, Ribosomal protein uS12 methylthiotransferase RimO (Q8PJ10; by sequence model)
- Xanthomonas euvesicatoria pv. vesicatoria (strain 85-10) (Xanthomonas campestris pv. vesicatoria): rimO, Ribosomal protein uS12 methylthiotransferase RimO (Q3BRJ5; by sequence model)
- Xanthomonas oryzae pv. oryzae (strain KACC10331 / KXO85): rimO, Ribosomal protein uS12 methylthiotransferase RimO (Q5GXP5; by sequence model)
- Xanthomonas oryzae pv. oryzae (strain MAFF 311018): rimO, Ribosomal protein uS12 methylthiotransferase RimO (Q2P0S4; by sequence model)
- Xanthomonas oryzae pv. oryzae (strain PXO99A): rimO, Ribosomal protein uS12 methylthiotransferase RimO (B2SWC0; by sequence model)
- Zymomonas mobilis subsp. mobilis (strain ATCC 31821 / ZM4 / CP4): rimO, Ribosomal protein uS12 methylthiotransferase RimO (Q5NPC9; by sequence model)

Literature: PMID:21169565, PMID:20007320, PMID:23991893, PMID:23542644, PMID:18252828, PMID:19736993
